Pathway figure: Pathway visualization using downregulated differentially-expressed unigenes in Axon guidance, Regulation of actin cytoskeleton and Adherens junction
Paper: Transcriptome Response of Female Culicoides sonorensis Biting Midges (Diptera: Ceratopogonidae) to Early Infection with Epizootic Hemorrhagic Disease Virus (EHDV-2). Dana Nayduch, et al. Viruses. 2019 May;11(5):473. PMC6563219, F3
Possible Homo sapiens genes, matched automatically to the figure's text: ROBO1, ROBO2, APC, RHOA, FYN, CDC42, DCC, SRC, NCK1, CTNNB1, SMAD4, GSK3B

Caption: Pathway visualization using downregulated differentially-expressed unigenes in Axon guidance, Regulation of actin cytoskeleton and Adherens junction. Transcripts from enriched Gene Ontology (GO) terms from the downregulated unigene set were mapped on to KEGG Axon guidance pathway (A), Regulation of actin cytoskeleton (B) and Adherens junction (C) pathways and visualized manually. Boxes in color represent protein coding genes that were present within the enriched GO terms. The gradient of the color represents their fold change. Grey boxes represent protein coding genes not present in the enriched GO terms. Dotted lines represent individual modules within the parent pathway. Pathway components present on double grey lines represent cell membrane receptors. Log2FC differences between the two conditions can be referenced in .
